Phenylalanine Metabolism in Klebsiella pneumoniae subsp. pneumoniae MGH 78578
Subsystem of iYL1228, a genome-scale metabolic model of Klebsiella pneumoniae subsp. pneumoniae MGH 78578. It holds 3 reactions and 10 genes.

1. 1,2-Dihydroxy-1,2-dihydrophenylacetyl-CoA Hydratase/Isomerase/Ketothiolase complex (DHPACCOAHIT)
   1,2-Dihydroxy-1,2-dihydrophenylacetyl-CoA + CoA + 2 H2O -> (3S)-3-Hydroxyadipyl-CoA + Acetyl-CoA + Hydrogen + H+  (cytosol)
   Genes: paaJ [KPN_01478] and paaZ [KPN_01468] and paaG [KPN_01475]

2. 3-hydroxyadipyl-CoA dehydrogenase (HADPCOADH)
   (3S)-3-Hydroxyadipyl-CoA -> Hydrogen + 3-Oxoadipyl-CoA  (cytosol)
   Genes: paaH [KPN_01476] and paaF [KPN_01474]

3. Phenylacetyl-CoA oxygenase/reductase (PHACOAOR)
   Hydrogen + O2 + Phenylacetyl-CoA -> 1,2-Dihydroxy-1,2-dihydrophenylacetyl-CoA  (cytosol)
   Genes: paaC [KPN_01471] and paaE [KPN_01473] and paaB [KPN_01470] and paaD [KPN_01472] and paaA [KPN_01469]